Relations of Homo sapiens CHAT in Recon X, through Pathway Commons
These relations were computed from reaction records, so a cited paper may support only one of the underlying steps.

CHAT catalyses a step that follows the step catalysed by AACS [PMID 10843999, 10861222, 12623130]; AANAT [PMID 8661026, 10861222]; ACAT2 [PMID 10861222, 15733928]; ACLY [PMID 1339386, 1371749, 2295639, 10861222, 22102020, 22718913 and 5 more]; ACOT12 [PMID 238571, 2901103, 6109001, 10843999, 10861222, 14086739 and 2 more]; ACOT6 [PMID 9153233, 10092594, 10578051, 10817395, 10861222, 10944470 and 5 more]; ACP2 [PMID 3741411, 6884990, 10861222, 10884298, 12239217, 12543708 and 1 more]; ACP3 [PMID 3741411, 6884990, 10861222, 10884298, 12239217, 12543708 and 1 more]; ACP5 [PMID 3741411, 6884990, 10861222, 10884298, 12239217, 12543708 and 1 more]; ACP6 [PMID 3741411, 6884990, 10861222, 10884298, 12239217, 12543708 and 1 more]; ACSL1 [PMID 10861222, 15292367]; ACSL3 [PMID 10861222, 15292367]; ACSL4 [PMID 10861222, 15292367]; ACSS2 [PMID 1339386, 10843999, 10861222, 12623130]; AGPAT1 [PMID 10861222]; AGPAT2 [PMID 10861222]; AGPAT4 [PMID 10861222]; AGPAT5 [PMID 10861222]; ALDH1A3 [PMID 6884990, 10861222, 12810727]; ALDH3A1 [PMID 6884990, 10861222, 12810727]; ALDH3B1 [PMID 6884990, 10861222, 12810727]; ALDH3B2 [PMID 6884990, 10861222, 12810727]; ALPG [PMID 3741411, 6884990, 10861222, 10884298, 12239217, 12543708 and 1 more]; ALPI [PMID 3741411, 6884990, 10861222, 10884298, 12239217, 12543708 and 1 more]; ALPL [PMID 3741411, 6884990, 10861222, 10884298, 12239217, 12543708 and 1 more].
CHAT catalyses a step that follows the step catalysed by ALPP [PMID 3741411, 6884990, 10861222, 10884298, 12239217, 12543708 and 1 more]; BAAT [PMID 9153233, 10092594, 10578051, 10817395, 10861222, 10884298 and 7 more]; COASY [PMID 10861222]; CPT1A [PMID 44, 1988962, 3955080, 7551818, 7977144, 8214594 and 31 more]; CPT1B [PMID 44, 1988962, 3955080, 7551818, 7977144, 8214594 and 31 more]; CPT1C [PMID 44, 1988962, 3955080, 7551818, 7977144, 8214594 and 31 more]; CPT2 [PMID 44, 1988962, 3955080, 7551818, 7977144, 8214594 and 31 more]; DGAT1 [PMID 10861222, 11481335]; DGAT2 [PMID 10861222, 11481335]; ELOVL4 [PMID 10861222, 11138005, 15189125]; ENPP1 [PMID 3741411, 6884990, 10861222, 10884298, 12239217, 12543708 and 1 more]; FASN [PMID 2669958, 10861222, 11756679, 15507492]; GNPAT [PMID 9459311, 10861222]; GNPNAT1 [PMID 10861222]; GPAT4 [PMID 10861222]; GPD2 [PMID 1924964, 2009071, 2884217, 7341659, 10843999, 10861222]; HIBCH [PMID 8824301, 10861222]; HIRIP3 [PMID 10479480, 10861222]; HMGCR [PMID 6833883, 10861222, 17015489, 18216769]; HMGCS1 [PMID 1358203, 10861222]; HMGCS2 [PMID 1358203, 10861222]; IDH1 [PMID 1735445, 1988962, 2355017, 6361812, 7892212, 10861222]; IDH2 [PMID 1735445, 1988962, 2355017, 6361812, 7892212, 10861222]; LEFTY1 [PMID 438652, 6173037, 10749848, 10861222, 10884298, 15026425]; MLYCD [PMID 10455107, 10861222].
CHAT catalyses a step that follows the step catalysed by MOGAT1 [PMID 10861222]; MOGAT2 [PMID 10861222]; NUDT12 [PMID 3741411, 6884990, 10861222, 10884298, 12239217, 12543708 and 1 more]; PHOSPHO1 [PMID 1339386, 10861222, 15175005]; PIGW [PMID 10861222, 14517336]; PLD2 [PMID 1339386, 8530346, 9140189, 9395408, 9582313, 9761774 and 5 more]; PTDSS1 [PMID 1339386, 9642289, 10861222, 19014349]; PYCR1 [PMID 438652, 6173037, 10749848, 10861222, 10884298, 15026425]; PYCR2 [PMID 438652, 6173037, 10749848, 10861222, 10884298, 15026425]; PYCR3 [PMID 438652, 6173037, 10749848, 10861222, 10884298, 15026425]; SAT1 [PMID 10861222, 12803540]; SAT2 [PMID 10861222, 12803540]; SLC22A2 [PMID 10861222, 12883891]; SLC22A5 [PMID 10861222, 12883891]; SLC25A16 [PMID 10861222, 14598172]; SLC27A2 [PMID 10861222]; SLC33A1 [PMID 10861222, 12739170]; SLC5A7 [PMID 1339386, 10861222, 11027560, 11068039, 12675135]; SOAT1 [PMID 8407899, 10861222, 15850387]; SOAT2 [PMID 10861222]; SPTLC1 [PMID 10861222]; SPTLC2 [PMID 10861222].
CHAT catalyses a step that precedes the step catalysed by AACS [PMID 1339386, 7061490, 10843999, 10861222, 12623130, 20102333 and 1 more]; AANAT [PMID 8661026, 10861222]; ACACA [PMID 10861222]; ACACB [PMID 10861222]; ACAT2 [PMID 10861222, 15733928]; ACLY [PMID 1339386, 1371749, 2295639, 10861222, 22102020, 22718913 and 5 more]; ACOT12 [PMID 238571, 2901103, 6109001, 10843999, 10861222, 14086739 and 2 more]; ACOT6 [PMID 9153233, 10092594, 10578051, 10817395, 10861222, 10944470 and 5 more]; ACP2 [PMID 3741411, 6884990, 10861222, 10884298, 12239217, 12543708 and 1 more]; ACP3 [PMID 3741411, 6884990, 10861222, 10884298, 12239217, 12543708 and 1 more]; ACP5 [PMID 3741411, 6884990, 10861222, 10884298, 12239217, 12543708 and 1 more]; ACP6 [PMID 3741411, 6884990, 10861222, 10884298, 12239217, 12543708 and 1 more]; ACSBG2 [PMID 1339386, 10861222, 10954726, 12975357, 16371355, 16868315 and 1 more]; ACSL1 [PMID 1339386, 1531127, 10548543, 10861222, 15292367, 17379924 and 1 more]; ACSL3 [PMID 1339386, 1531127, 10548543, 10861222, 11889465, 12525535 and 5 more]; ACSL4 [PMID 1339386, 10861222, 11889465, 12525535, 15292367, 18003621 and 1 more]; ACSL5 [PMID 1339386, 1531127, 10548543, 10861222, 17379924, 17681178]; ACSS2 [PMID 1339386, 10843999, 10861222, 12623130]; ALDH1A3 [PMID 6884990, 10861222, 12810727]; ALDH3A1 [PMID 6884990, 10861222, 12810727]; ALDH3B1 [PMID 6884990, 10861222, 12810727]; ALDH3B2 [PMID 6884990, 10861222, 12810727]; ALPG [PMID 3741411, 6884990, 10861222, 10884298, 12239217, 12543708 and 1 more]; ALPI [PMID 3741411, 6884990, 10861222, 10884298, 12239217, 12543708 and 1 more]; ALPL [PMID 3741411, 6884990, 10861222, 10884298, 12239217, 12543708 and 1 more].
CHAT catalyses a step that precedes the step catalysed by ALPP [PMID 3741411, 6884990, 10861222, 10884298, 12239217, 12543708 and 1 more]; BAAT [PMID 9153233, 10092594, 10578051, 10817395, 10861222, 10884298 and 7 more]; CHKA [PMID 10861222]; CHKB [PMID 10861222]; CPT1A [PMID 44, 3955080, 7551818, 7977144, 8214594, 8491807 and 30 more]; CPT1B [PMID 44, 3955080, 7551818, 7977144, 8214594, 8491807 and 30 more]; CPT1C [PMID 44, 3955080, 7551818, 7977144, 8214594, 8491807 and 29 more]; CPT2 [PMID 44, 1528846, 3955080, 7551818, 7977144, 8214594 and 30 more]; ENPP1 [PMID 3741411, 6884990, 10861222, 10884298, 12239217, 12543708 and 1 more]; FASN [PMID 2669958, 10861222, 11756679, 15507492]; GLYCTK [PMID 4561013, 10861222, 12815048]; GNPNAT1 [PMID 10861222]; GPD2 [PMID 1924964, 2009071, 2884217, 7341659, 10843999, 10861222]; HMGCS1 [PMID 1358203, 10861222]; HMGCS2 [PMID 1358203, 10861222]; IDH1 [PMID 1735445, 1988962, 2355017, 6361812, 7892212, 10861222]; IDH2 [PMID 1735445, 1988962, 2355017, 6361812, 7892212, 10861222]; LEFTY1 [PMID 438652, 6173037, 10749848, 10861222, 10884298, 15026425]; NUDT12 [PMID 3741411, 6884990, 10861222, 10884298, 12239217, 12543708 and 1 more]; PTDSS1 [PMID 10861222]; PYCR1 [PMID 438652, 6173037, 10749848, 10861222, 10884298, 15026425]; PYCR2 [PMID 438652, 6173037, 10749848, 10861222, 10884298, 15026425]; PYCR3 [PMID 438652, 6173037, 10749848, 10861222, 10884298, 15026425]; SAT1 [PMID 10861222, 12803540]; SAT2 [PMID 10861222, 12803540].
CHAT catalyses a step that precedes the step catalysed by SLC18A3 [PMID 1339386, 8071310, 10861222, 12827358, 15383652]; SLC22A2 [PMID 10861222, 12883891]; SLC22A5 [PMID 10861222, 12883891]; SLC25A16 [PMID 1339386, 10861222, 11158296, 14598172, 17242360, 32234503]; SLC27A2 [PMID 1339386, 10198260, 10479480, 10749848, 10861222, 11591435 and 7 more]; SLC27A3 [PMID 10861222, 16357361, 16868315, 17495600, 17901542]; SLC27A4 [PMID 9, 2009, 10518211, 10861222, 12856180, 15653672 and 5 more]; SLC27A5 [PMID 1339386, 10479480, 10749848, 10861222, 11980911, 16357361 and 3 more]; SLC27A6 [PMID 10861222, 16357361, 16868315, 17495600, 17901542]; SLC33A1 [PMID 10861222, 12739170]; SLC5A7 [PMID 10861222, 11027560, 11068039, 12675135].
CHAT controls consumption of acetyl-CoA(4-) [PMID 1339386, 10861222]; acetylcholine [PMID 10861222]; choline [PMID 1339386, 10861222]; coenzyme A(4-) [PMID 10861222].
CHAT controls production of acetyl-CoA(4-) [PMID 10861222]; acetylcholine [PMID 1339386, 10861222]; choline [PMID 10861222]; coenzyme A(4-) [PMID 1339386, 10861222].